MNXR160859: Phospholipase A2 (22:6(4Z,7Z,10Z,13Z,16Z,19Z)/18:0) (phosphatidylcholine)

Reaction: 1-22:6(4Z,7Z,10Z,13Z,16Z,19Z)-2-lysophosphatidylcholine (MNXM1091655) + octadecanoate (MNXM236) = Phosphatidylcholine(22:6(4Z,7Z,10Z,13Z,16Z,19Z)/18:0) (MNXM1093812) + H2O (WATER)
Not balanced or not checked.
Compounds:
- 1-22:6(4Z,7Z,10Z,13Z,16Z,19Z)-2-lysophosphatidylcholine (MNXM1091655; biggM:1agpc226)
- octadecanoate (MNXM236; chebi:25629), C18H35O2, charge -1, SMILES CCCCCCCCCCCCCCCCCC(=O)[O-]
- Phosphatidylcholine(22:6(4Z,7Z,10Z,13Z,16Z,19Z)/18:0) (MNXM1093812; biggM:pc226n3180)
- H2O (WATER; mnx:WATER), H2O, charge 0, SMILES [H]O[H]

The same reaction in each source database:
- BiGG PLA2PC_DHA_STC_c (Phospholipase A2 (22:6(4Z,7Z,10Z,13Z,16Z,19Z)/18:0) (phosphatidylcholine)): H+ + Octadecanoate (n-C18:0) + 1-22:6(4Z,7Z,10Z,13Z,16Z,19Z)-2-lysophosphatidylcholine = H2O H2O + Phosphatidylcholine(22:6(4Z,7Z,10Z,13Z,16Z,19Z)/18:0)
